Reaction: 2 N-Methyl-cyclo(L-Trp-L-Phe) <=> (-)-Ditryptophenaline
KEGG reaction R12415

## Equation
2 N-Methyl-cyclo(L-Trp-L-Phe) <=> (-)-Ditryptophenaline

## Compounds
* N-Methyl-cyclo(L-Trp-L-Phe) (C22143, C21H21N3O2)
* (-)-Ditryptophenaline (C22144, C42H40N6O4)

## Pathways
* Biosynthesis of various other secondary metabolites (map00997)
* Metabolic pathways (map01100)
* Biosynthesis of secondary metabolites (map01110)

## Modules
* Ditryptophenaline biosynthesis, tryptophan + phenylalanine => ditryptophenaline (M00891)

## Enzymes
* (EC 1.-.-.-)

## Orthologs
* ditryptophenaline biosynthesis cytochrome P450 monooxygenase (DTPC, K21477)

## Comment
* oxidoreduction
